PRP31 (SGD:S000003323)
Organism: Saccharomyces cerevisiae S288C
Type: Gene Ontology causal activity model

Annotated activities:
- PRP31 acts in spliceosomal snRNP assembly [PMID 9199293]
- PRP31 has no recorded molecular function [GO_REF:0000015]
Other statements:
- PRP31 (located in mitochondrion) [PMID 16823961]
- PRP31 (part of U4/U6 x U5 tri-snRNP complex) [PMID 10449419]